Ortholog: MFS transporter, OCT family, solute carrier family 22 (organic anion/cation transporter), member 9/10/24/25
KEGG ortholog K08206
Symbol: SLC22A9S

## Functional classification
* KEGG Orthology (KO) > Brite Hierarchies > Protein families: signaling and cellular processes > Transporters
* Transporters > Solute carrier family (SLC) > SLC22: Organic cation/anion/zwitterion transporter
* Transporters > Major facilitator superfamily (MFS) > Organic acid transporters > Organic cation transporter (OCT) family

## Genes in model organisms
* Homo sapiens (human): SLC22A9, SLC22A24, SLC22A25, SLC22A10
* Mus musculus (house mouse): Slc22a27, Slc22a19, Slc22a26, Slc22a29, Slc22a30, Slc22a28
* Rattus norvegicus (rat): Slc22a28, Slc22a30, Slc22a25, Slc22a19

## Cross-references
* TC: 2.A.1.19.18 2.A.1.19.21 2.A.1.19.27 2.A.1.19.33 2.A.1.19.40

## References
* Shin HJ et al. Novel liver-specific organic anion transporter OAT7 that operates the exchange of sulfate conjugates for short chain fatty acid butyrate. Hepatology 45:1046-55 (2007) doi:10.1002/hep.21596
* Jacobsson JA et al. Identification of six putative human transporters with structural similarity to the drug transporter SLC22 family. Genomics 90:595-609 (2007) doi:10.1016/j.ygeno.2007.03.017
* Yee SW et al. Unraveling the functional role of the orphan solute carrier, SLC22A24 in the transport of steroid conjugates through metabolomic and genome-wide association studies. PLoS Genet 15:e1008208 (2019) doi:10.1371/journal.pgen.1008208
